superpathway of glycoalkaloid metabolism (Solanaceae)

Organisms with evidence: Solanum aculeatissimum, Solanum lycopersicum, Solanum melongena, Solanum tuberosum
Source: PlantCyc 17.0

Reaction steps:
[solasodine glycosylation]
1. solasodine + UDP-α-D-galactose => solasodine 3-O-β-D-galactoside + UDP + H+ (EC 2.4.1; RXN18C3-13)
   enzyme: solasodine 3-O-galactosyltransferase [Solanum tuberosum], encoded by SGT1; evidence: PMID 9076990. Note: A cDNA clone was isolated from wound induced potato Solanum tuberosum tuber phelloderm. The cDNA was recombinantly expressed in yeast cells and the molecular weight was determined at 55.3 kDa. The protein was shown to catalyze the glycosylation of the aglycone solanidine to γ-solanine.
   enzyme: solasodine 3-O-galactosyltransferase [Solanum lycopersicum], encoded by GAME1; evidence: PMID 23788733, 22180624. Note: The gene presumably encoding for a steroidal alkaloid galactosyltransferase was identified in Solanum lycopersicum using the nucleic acid sequence of the galactosyltransferase encoded by SGT1 from Solanum tuberosum. The tomato gene named GAME1 (Glycoalkaloid metabolism 1) exhibited a 91% amino acid identity with the potato SGT1 gene. GAME1 was localized to chromosome 7 and shown to cluster with 6 coexpressed genes involved in the biosynthesis of glycoalkaloids in Solanum lycopersicum. GAME1 was recombinant expressed in E. coli, purified and subjected to biochemical assays. It could be demonstrated that the GAME1 encoded protein was very specific for tomatidine and UDP-α-D-galactose producing tomatidine galactoside in the process. In addition, metabolic profiling of GAME1 silenced plants revealed a changed composition of steroidal alkaloids with a strong reduction of α-tomatine and the accumulation of the tomatidine galactoside precursors solasodine and tomatidine strongly indicating the molecular function of the GAME1 encoded protein as tomatidine 3-O-β-D-galactosyltransferase. Furthermore, the GAME1 encoded protein also galactosylated solasodine substantially forming solasodine 3-O-β-D-galactoside with a relative activity of 82.3% in comparison to tomatidine. The addition of α-D-galactopyranose to tomatidine is the first step in building the lycotetraose moiety characteristic for α-tomatine [PMID 22180624, 23788733]. Earlier studies with crude and partially purified enzyme preparations from tomato leaves had already shown the existence of the tomatidine galactosyltransferase and the ascertainment of some of the proteins physico-chemical properties. However, at this time the enzyme could not be linked to an coding gene. GAME1 is developmentally expressed in tomato with its highest expression in green fruits and leaves and decreased expression in ripening fruits. The latter was confirmed by an inhibitor of the ethylene signaling pathway, i.e. 1-methylcyclopropene which showed that GAME1 expression is negatively correlated to the formation of ethylene associated to fruit ripening.
2. UDP-α-D-glucose + solasodine => UDP + solasodine 3-O-β-D-glucoside + H+ (EC 2.4.1.173; RXN-12123)
   enzyme: solasodine 3-O-glucosyltransferase [Solanum aculeatissimum], encoded by GT4A; evidence: PMID 15821879, 17204296. Note: The gene putatively encoding a solasodine 3-O-glycosyltransferase (GT4A) has been identified from genomic DNA of Solanum aculeatissimum utilizing homologous regions of various plant glycosyltransferases. Bioinformatics analysis revealed domain signatures typical for pant glycosyltransferases such as the PSPG-box but also internal conserved sequences found only in Solanecea glycosyltransferases. The solasodine 3-O-glycosyltransferase gene (GT4A) was expressed in all tissues of Solanum aculeatissimum and was found to be suppressed by wounding which indicates that GT4A acts as a negative regulator in the respective signaling pathway. The gene was cloned, recombinant expressed in E. coli and subjected to biochemical assays to determine substrate specificity and physico-chemical parameters of the protein. The recombinant protein was able to glucosylate both steroidal saponins, i.e. diosgenin and (20S,22S,25S)-22,25-epoxyfurost-5-ene-3-β,26-diol and steroidal alkaloids such as solasodine and tomatidine. Hence, in Solanum aculeatissimum the glucosylation of both groups of compounds is catalyzed by a single enzyme. The GT4A encoded protein only accepted UDP-α-D-glucose as sugar donor and did not galactosylate any of the tested steroidal saponins and alkaloids. The amino acid residues His369 and Glu377 as well as Cyc121, Cys 247 and Cys370 were shown to be essential for the GT4A encoded protein activity as verified in chimeric proteins formed with the potato glycosyltransferase (SGT).
   enzyme: solasodine 3-O-glucosyltransferase [Solanum melongena], gene not recorded; activated by Tween 80, 2-sulfanylethan-1-ol; inhibited by UDP, p-chloromercuribenzoate, deoxycholate, Cu2+, Hg2+, Zn2+; evidence: PMID 12833182, 11672729, 15821879. Note: The enzymatic activity of a solasodine 3-O-glucosyltransferase has been observed in protein extracts from leaves of eggplant (Solanum melongena) seedlings. The crude, lipid depleted supernatant of high speed centrifugation was tested in biochemical assays to determine substrate specificity and physico-chemical parameters of the protein. It could be demonstrated that the partially purified solasodine 3-O-glucosyltransferase was able to glucosylate the 3-O-position of solasodine forming solasodine 3-O-β-D-glucoside [PMID 8957283, 9241353]. The observation that the protein fraction from Solanum melongena also glucosylated spirostane-type sapogenins had given rise to the question whether or not the glucosylation of steroidal alkaloids such as solasodine and diosgenin, the precursor for steroidal sapogenins, is carried out by a single enzyme or separate enzymes. Studies to this effect yielded ambiguous results and remain to be resolved [PMID 8957283, 9241353, 11672729]. The importance of certain amino acid residues such as L-histidine, L-glutamate, L-lysine, L-cysteine, L-tyrosine and L-tryptophan for full catalytic activity of the Solanum melongena solasodine 3-O-glucosyltransferase has been demonstrated. In addition, the modulation of solasodine 3-O-glucosyltransferase activity by phospholipids, i.e. phosphocholine and palmitoyl sphingomyelin could be demonstrated indicating a possible membrane association or location of the enzyme. Various isolated DNA sequences from Solanum melongena have been associated with the solasodine 3-O-glucosyltransferase activity but the gene still remains to be identified and functionally characterized.
   enzyme: soladodine glucosyltransferase [Withania somnifera], encoded by SGTL1; evidence: PMID 17324374, 17293176. Note: SGTL1 can be classified as a UDP-glucose:sterol-glucosyltransferase based on direct in vitro assays. Previous experiments had detected this enzymatic activity in Withania somnifera leaf extracts before the gene was cloned. SGTL1 accepts a broad range of sterol substrates and showed the highest activity with 3-β-hydroxyandrost-5-en-17-one. But, it also acts with pregnenolone, sitosterol, stigmasterol, deactyl 16-DPA, transandrosterone, 3-β-16,17-α-epoxypregnenolene, brassicasterol, and ergosterol. But, unlike the related SGT from Arabidopsis, SGTL1 does not act on cholesterol or 5-α-cholestan-3β-ol. This indicates that the enzyme has a preference for sterols without a side chain and it also appears to have a higher affinity forr compounds that have a methyl group over an ethyl group at C24. SGTL1 did not accept any sugar donors other than UDP-D-glucose. SGTL1 has two putative transmembrane domains, suggesting that it should be membrane-bound, however it might be only loosely associated with membranes as 70% of the activity was detected in the soluble fraction when the enzyme was partially purified from E. coli. Expression analyses indicate that SGTL1 transcript levels rise in response to salicylate. This may indicate a role for SGTL1 in promoting plant defense. Withania somnifera plants produce a number of specialized secondary metabolites, including steroidal withanolides and glycowithanolides that could potentially be be synthesized with the help of SGTL1. In addition to protecting plants, some of these compunds have proved beneficial for human health [PMID 16818501, 11408168].
[α-tomatine biosynthesis]
3. cholesterol + a reduced [NADPH-hemoprotein reductase] + dioxygen => (22R)-22-hydroxycholesterol + an oxidized [NADPH-hemoprotein reductase] + H2O (EC 1.14.14; RXN18C3-235)
   enzyme: cholesterol 22-hydroxylase [Solanum tuberosum], encoded by GAME6; evidence: PMID 27307258. Note: Searching the potato unigene database for cytochrome P450 dependent oxygenases expressed mainly in flowers and tuber sprouts of Solanum tuberosum allowed the identification of the PGA2 gene, probably encoding for a steroid 22-hydroxylase. The PGA2 cDNA has a 52% amino acid sequence identity with another potato cytochrome P450 protein, encoded by PAG1 and shows a 45% sequence homology with an cytochrome P450 enzyme (CYP72A154) from Glycorrhiza uralensis involved in the biosynthesis of the triterpenoid saponin glycyrrhizin. The PGA2 has been found to be located at chromosome 7. The molecular function of the PGA2 encoded protein was shown in in vitro and in vivo experiments. RNAi downregulated PGA2 plants showed an significant lower content of steroidal glycoalkaloids (SGA) such as solanidine coinciding with lower transcripts of the PGA2 gene. In addition, PGA2 downregulated plants accumulated cholesterol and minor amounts of (25S)-26-hydroxycholesterol. In vitro expression of the PGA2 gene in insect cells ( Spodoptera frugiperda) confirmed the formation of (22R)-hydroxycholesterol from cholesterol under addition of NADPH. The accumulation of cholesterol in PGA2 downregulated potato plants and the conversion of cholesterol into (22R)-hydroxycholesterol of the recombinant expressed PGA2 protein clearly confirmed the molecular function of the PGA2 encoded protein as cholesterol 22-hydroxylase.
   enzyme: enzyme [Solanum tuberosum], encoded by Soltu.DM.07G014190
4. (22R)-22-hydroxycholesterol + dioxygen + a reduced [NADPH-hemoprotein reductase] => (22R)-22,26-dihydroxycholesterol + H2O + an oxidized [NADPH-hemoprotein reductase] (EC 1.14.14; RXN18C3-3)
   enzyme: 22-hydroxycholesterol 26-hydroxylase [Solanum lycopersicum], encoded by GAME8; evidence: PMID 23788733. Note: GAME8 (Glycoalkaloid metabolism 8), a gene presumably encoding for a cytochrome P450 dependent monooxygenase was identified in Solanum lycopersicum and silenced using the virus-induced gene silencing (VIGS) assay. GAME8 belongs to a group of genes which are clustered on chromosome 7 assumed to be involved in the biosynthesis of the steroidal alkaloid α-tomatine. GAME8 silenced plants accumulated (22R)-hydroxycholesterol (both R- and S-isomers) indicating the molecular function of the encoded protein as 22-hydroxycholesterol 26-hydroxylase.
   enzyme: 22-hydroxycholesterol 26-hydroxylase [Solanum tuberosum], encoded by PGA1; evidence: PMID 27307258. Note: Searching the potato unigene database for cytochrome P450 dependent oxygenases expressed mainly in flowers and tuber sprouts of Solanum tuberosum allowed the identification of the PGA1 gene, probably encoding for a steroid 26-hydroxylase. The PGA1 cDNA has a 52% amino acid sequence identity with another potato cytochrome P450 protein, encoded by PAG2 and also shows a high sequence homology with an cytochrome P450 enzyme (CYP72A154) from Glycorrhiza uralensis involved in the biosynthesis of the triterpenoid saponin glycyrrhizin. The PGA1 has been found to be located at chromosome 6. The molecular function of the PGA1 encoded protein was shown in in vitro and in vivo experiments. RNAi downregulated PGA1 plants showed an significant lower content of steroidal glycoalkaloids (SGA) such as solanidine coinciding with lower expression values of the PGA1 gene. In addition, PGA1 downregulated plants accumulated (22R)-hydroxycholesterol and derivates such as enantiomers of that compound, but did not accept cholesterol as substrate. In vitro expression of the PGA1 gene in insect cells ( Spodoptera frugiperda) confirmed the formation of 22,26-dihydroxycholesterol from (22R)-hydroxycholesterol under addition of NADPH. The accumulation of (22R)-hydroxycholesterol in PGA1 downregulated potato plants and the conversion of (22R)-hydroxycholesterol into 22,26-dihydroxycholesterol of the recombinant expressed PGA1 protein clearly confirmed the molecular function of the PGA1 encoded protein as 22-hydroxycholesterol 26-hydroxylase.
   enzyme: enzyme [Solanum tuberosum], encoded by Soltu.DM.06G018370
5. (22R)-22,26-dihydroxycholesterol + 2-oxoglutarate + dioxygen => 16α,22,26-trihydroxycholesterol + succinate + CO2 (EC 1.14.11; RXN18C3-236)
   no enzyme is linked to this step in the database
6. 16α,22,26-trihydroxycholesterol + an oxidized electron carrier => furostanol-26-alcohol + a reduced two electron carrier (RXN18C3-237)
   no enzyme is linked to this step in the database
7. furostanol-26-alcohol + dioxygen + a reduced [NADPH-hemoprotein reductase] => furostanol-26-aldehyde + H2O + an oxidized [NADPH-hemoprotein reductase] (EC 1.14.19; RXN18C3-5)
   enzyme: 22-hydroxycholesterol 26-oxidase [Solanum lycopersicum], encoded by GAME4; evidence: PMID 23788733, 19415927. Note: GAME4 (Glycoalkaloid metabolism 4), a gene presumably encoding for a cytochrome P450 dependent oxygenase was identified in Solanum lycopersicum and characterized in transgenic plants where GAME4 had been silenced or overexpressed. Together with the putative transaminase GAME12, GAME4 is located on chromosome 12, hence outside the main gene cluster for the biosynthesis of the steroidal alkaloid α-tomatine located on chromosome 7. GAME4 silenced plants were defined by severely decreased amounts of the steroidal alkaloid α-tomatine and increased the amount of steroidal saponins such as uttroside B indicating that the GAME4 encoded protein represented an branch point in the biosynthesis towards α-tomatine before the introduction of nitrogen. Moreover, GAME4 overexpressing plants significantly increased the production of α-tomatine and esculeoside A, the latter being known to be formed from α-tomatine during tomato ripening.
8. furostanol-26-aldehyde + an aminated amino group donor => 26-amino-furostanol + a deaminated amino group donor (EC 2.6.1; RXN18C3-6)
   enzyme: furostanol 26-aldehyde transaminase [Solanum lycopersicum], encoded by GAME12; evidence: PMID 23788733. Note: GAME12 (Glycoalkaloid metabolism 12), a gene presumably encoding for a transaminase was identified in Solanum lycopersicum and silenced using the virus-induced gene silencing (VIGS) assay. Together with the putative cytochrome P450 oxygenase GAME4, GAME12 is located on chromosome 12, hence outside the main gene cluster for the biosynthesis of the steroidal alkaloid α-tomatine located on chromosome 7. GAME12 and GAME4 have been shown to be highly coexpressed. GAME12 silenced plants accumulated nitrogen-lacking steroidal saponins such as the furostanol-type saponin furostanol-26-alcohol indicating the molecular function of the GAME12 encoded protein in the α-tomatine biosynthetic pathway as furostanol 26-aldehyde transaminase.
9. 26-amino-furostanol => dehydrotomatidine + H2O + H+ (RXN-21391)
   no enzyme is linked to this step in the database
10. dehydrotomatidine + NADP+ => tomatid-4-en-3-one + NADPH + H+ (RXN-20584)
   no enzyme is linked to this step in the database
11. tomatid-4-en-3-one + NADPH + H+ => tomatid-3-one + NADP+ (RXN-20583)
   no enzyme is linked to this step in the database
12. tomatid-3-one + NADPH + H+ <=> tomatidine + NADP+ (RXN18C3-8)
   no enzyme is linked to this step in the database
13. tomatidine + UDP-α-D-galactose => tomatidine galactoside + UDP + H+ (EC 2.4.1; RXN18C3-9)
   enzyme: tomatidine 3-O-galactosyltransferase [Solanum lycopersicum], encoded by GAME1; activated by 2-sulfanylethan-1-ol; inhibited by UTP, Triton X-100, N-ethylmaleimide, Zn2+, UDP, Cu2+, Hg2+; evidence: PMID 23788733, 22180624. Note: The gene presumably encoding for a steroidal alkaloid galactosyltransferase was identified in Solanum lycopersicum using the nucleic acid sequence of the galactosyltransferase encoded by SGT1 from Solanum tuberosum. The tomato gene named GAME1 (Glycoalkaloid metabolism 1) exhibited a 91% amino acid identity with the potato SGT1 gene. GAME1 was localized to chromosome 7 and shown to cluster with 6 coexpressed genes involved in the biosynthesis of glycoalkaloids in Solanum lycopersicum. GAME1 was recombinant expressed in E. coli, purified and subjected to biochemical assays. It could be demonstrated that the GAME1 encoded protein was very specific for tomatidine and UDP-α-D-galactose producing tomatidine galactoside in the process. In addition, metabolic profiling of GAME1 silenced plants revealed a changed composition of steroidal alkaloids with a strong reduction of α-tomatine and the accumulation of the tomatidine galactoside precursors solasodine and tomatidine strongly indicating the molecular function of the GAME1 encoded protein as tomatidine 3-O-β-D-galactosyltransferase. Furthermore, the GAME1 encoded protein also galactosylated solasodine substantially forming solasodine 3-O-β-D-galactoside with a relative activity of 82.3% in comparison to tomatidine. The addition of α-D-galactopyranose to tomatidine is the first step in building the lycotetraose moiety characteristic for α-tomatine [PMID 22180624, 23788733]. Earlier studies with crude and partially purified enzyme preparations from tomato leaves had already shown the existence of the tomatidine galactosyltransferase and the ascertainment of some of the proteins physico-chemical properties. However, at this time the enzyme could not be linked to an coding gene. GAME1 is developmentally expressed in tomato with its highest expression in green fruits and leaves and decreased expression in ripening fruits. The latter was confirmed by an inhibitor of the ethylene signaling pathway, i.e. 1-methylcyclopropene which showed that GAME1 expression is negatively correlated to the formation of ethylene associated to fruit ripening.
14. tomatidine galactoside + UDP-α-D-glucose => γ-tomatine + UDP + H+ (EC 2.4.1; RXN18C3-10)
   enzyme: tomatine galactoside glucosyltransferase [Solanum lycopersicum], encoded by GAME17; evidence: PMID 23788733. Note: The cDNA of GAME17 (Glycoalkaloid metabolism 17), a gene presumably encoding for a steroidal alkaloid glucosyltransferase in Solanum lycopersicum, was identified and recombinant expressed in E. coli, partially purified and studied with regard to substrate specificity and catalytic properties. GAME17 belongs to a group of genes which are clustered on chromosome 7 and are coexpressed with the tomatidine galactosyltransferase encoded by GAME1 being involved in the biosynthesis of the steroidal alkaloid α-tomatine. In vitro incubation of the recombinant GAME17 encoded protein showed a pronounced specificity towards tomatidine galactoside and UDP-α-D-glucose generating γ-tomatine. Other partially glycosylated alkaloidal intermediates such as γ-tomatine or β1-tomatine were not accepted as substrates. The molecular function of the tomatine galactoside glucosyltransferase encoded by GAME17 within the biosynthetic sequence towards α-tomatine was also demonstrated in an assay containing all steroidal glycosyltransferases (GAME1, 17, 18, 2), the various nucleotide sugar donors (UDP-α-D-galactose, UDP-α-D-glucose, UDP-α-D-xylose) and the aglycone tomatidine resulting in the formation of the final pathway product α-tomatine.
15. γ-tomatine + UDP-α-D-glucose => β1-tomatine + UDP + H+ (EC 2.4.1; RXN18C3-11)
   enzyme: γ-tomatine glucosyltransferase [Solanum lycopersicum], encoded by GAME18; evidence: PMID 23788733. Note: The cDNA of GAME18 (Glycoalkaloid metabolism 18), a gene annotated to encode for a steroidal alkaloid glucosyltransferase in Solanum lycopersicum, was identified and recombinant expressed in E. coli, partially purified and studied with regard to substrate specificity and catalytic properties. GAME18 belongs to a group of genes which are clustered on chromosome 7 and are coexpressed with the tomatidine galactosyltransferase encoded by GAME1 being involved in the biosynthesis of the steroidal alkaloid α-tomatine. The recombinant GAME18 encoded protein demonstrated in in vitro feeding experiments a pronounced specificity towards γ-tomatine and UDP-α-D-glucose generating β1-tomatine and accepted no other partially glycosylated alkaloidal intermediates. In addition, virus-induced gene silencing (VIGS) of GAME18 caused the accumulation of γ-tomatine indicating the involvement in the formation of the lycotetraose moiety of α-tomatine by the GAME18 encoded protein. The molecular function of the γ-tomatine glucosyltransferase encoded by GAME18 within the biosynthetic sequence towards α-tomatine was also demonstrated in an assay containing all steroidal glycosyltransferases (GAME1, 17, 18, 2), the various nucleotide sugar donors (UDP-α-D-galactose, UDP-α-D-glucose, UDP-α-D-xylose) and the aglycone tomatidine resulting in the formation of the final pathway product α-tomatine.
16. β1-tomatine + UDP-α-D-xylose => α-tomatine + UDP + H+ (EC 2.4.2; RXN18C3-12)
   enzyme: β1-tomatine xylosyltransferase [Solanum lycopersicum], encoded by GAME2; evidence: PMID 23788733. Note: The cDNA of GAME2 (Glycoalkaloid metabolism 2), a gene presumably encoding for a steroidal alkaloid glycosyltransferase in Solanum lycopersicum, was identified and recombinant expressed in E. coli, partially purified and studied with regard to substrate specificity and catalytic properties. GAME2 belongs to a group of genes which are clustered on chromosome 7 and are coexpressed with the tomatidine galactosyltransferase encoded by GAME1 being involved in the biosynthesis of the steroidal alkaloid α-tomatine. In vitro assays of the recombinant GAME2 encoded protein revealed a distinct specificity towards β1-tomatine and UDP-α-D-xylose generating the final product of the pathway α-tomatine. Other partially glycosylated alkaloidal intermediates such as tomatidine galactoside or γ-tomatine were not accepted as substrates. The molecular function of the β1-tomatine xylosyltransferase encoded by GAME2 within the biosynthetic sequence towards α-tomatine was also demonstrated in an assay containing all steroidal glycosyltransferases (GAME1, 17, 18, 2), the various nucleotide sugar donors (UDP-α-D-galactose, UDP-α-D-glucose, UDP-α-D-xylose) and the aglycone tomatidine resulting in the formation of the final pathway product α-tomatine.
[solasodine and soladulcidine biosynthesis]
17. 26-amino-furostanol => solasodine + H2O (RXN18C3-7)
   no enzyme is linked to this step in the database
   follows step 8
18. solasodine + NADP+ => solasod-4-en-3-one + NADPH + H+ (RXN-20586)
   no enzyme is linked to this step in the database
19. solasod-4-en-3-one + NADPH + H+ => solasod-3-one + NADP+ (RXN-20587)
   no enzyme is linked to this step in the database
20. solasod-3-one + NADPH + H+ => soladulcidine + NADP+ (RXN-20588)
   no enzyme is linked to this step in the database

Genes (14): SGT1, GAME1, GT4A, SGTL1, GAME6, Soltu.DM.07G014190, GAME8, PGA1, Soltu.DM.06G018370, GAME4, GAME12, GAME17, GAME18, GAME2

Identifier: PWY18C3-6
Pathway class: Alkaloid Biosynthesis
Sub-pathways: solasodine glycosylation; α-tomatine biosynthesis; solasodine and soladulcidine biosynthesis
Linked pathways: cholesterol -> cholesterol biosynthesis (plants, early side-chain reductase)
Expected taxonomic range: Solanaceae
References: PMID 17090106, 22069686, 25556315, 1390841, 18944982, 18624637, 10477313, 24079774, 25821990, 23229144, 21401040, 18266924, 19053181, 18441227, 23941899, 20113441, 15053555, 19415927, 18616273, 17265223, 10521532, 12538870, 23788733, 23473422, 22180624, 15821879, 17204296

Summary:
Tomato (Solanum lycopersicum) and potato (Solanum tuberosum) are staple vegetable crops which constitute a large part of the daily diet worldwide. Besides being a source for starch (energy), protein, fiber and vitamins, potato and tomato also contain specialized (secondary) metabolites with adverse nutritive properties [PMID 17090106]. Steroidal glycoalkaloids such as α-tomatine (see α-tomatine biosynthesis) and derivatives thereof are considered antinutritional compounds [PMID 23788733] which cannot completely be removed from food [PMID 17090106]. In certain concentrations or consumed by susceptible persons steroidal glycoalkaloids may be even toxic, causing digestive problems and hamper the absorption of nutrients [PMID 22069686, 25556315]. α-Tomatine and derivatives have been found to disrupt the integrity of membranes causing the leakage of electrolytes and subsequent depolarization of membrane potential [PMID 1390841]. On the other side, steroidal alkaloids have been reported to serve as phytoanticipins and provide a protective shield against pathogens of all kinds including bacteria and fungi and are even effective against animals and other plants [PMID 18944982, 18624637]. Some fungal and bacterial pathogens have developed a detoxifying response towards steroidal glycoalkaloids by attacking the lycotetraose moiety of α-tomatine, a modification which may reduce the toxicity for the attackers (see α-tomatine degradation) [PMID 18944982, 10477313]. In addition, tomato steroidal alkaloids such as the aglycon 26-amino-furostanol, the glycosylated α-tomatine and other Solanaceae glycoalkaloids have been proven to possess many beneficial traits for humans and exhibit anticarcinogenic, cardioprotective and immunostimulating properties (summarized in [PMID 24079774, 25821990]). Solasodine and its glucosylated derivative solasodine 3-O-β-D-glucoside may also act as phytoalexins and are increasingly formed when plants are attacked by pathogens such as Fusarium oxysporum. The mode of action in such cases is the inhibition of hyphae formation in the fungus [PMID 23229144]. The many facets of steroidal glycoalkaloids and respective aglycones with respect to their antimicrobial, anticancer, antipyretic and anti-inflammatory properties have been addressed in various reviews [PMID 21401040]. More than 120 steroidal glycoalkaloids have been observed in various organs of tomato and potato [PMID 18266924, 19053181, 18441227, 23941899, 20113441]. Whereas α-chaconine and α-solanine are the principal glycoalkaloids found in Solanum tuberosum (see α-solanine/α-chaconine biosynthesis), α-tomatine (this pathway) is the major steroidal glycoalkaloid in green tissues (leaves and fruits) of Solanum lycopersicum [PMID 15053555]. The tomato pathway(s) that, with the onset of fruit maturation, lead to further decorated steroidal glycoalkaloids such as esculeoside A are largely unknown but a number of derivatives of α-tomatine have been identified by metabolic profiling [PMID 23788733, 19415927]. Solasodine also referred to as tomatidenol is the main steroidal alkaloid aglycone in Solanum melongena from which the steroidal glycoalkaloids such as solasodine 3-O-β-D-glucoside, solasodine 3-O-β-D-galactoside and others are formed in unripe fruits. Together with the steroidal saponins (melongosides), which are derivatives of e.g. diosgenin and accumulate in the roots, they form the bulk of steroidal glycosides found in this plant. Solanum melongena is able to synthesize both steroidal saponins and glycoalkaloids and has therefore been a suitable subject for studying the respective pathways. In comparison to the high variety and number of steroidal saponins in plants the glycoalkaloids show less diversity and are scarcer in nature which make the Solaneceae the best resource for this type of steroidal glycosides as shown in analyses of various Solanum tuberosum cultivars [PMID 18616273] and other members of the Solaneceae family [PMID 17265223]. The 10 genes involved in the biosynthesis of α-tomatine (see also solasodine biosynthesis) in Solanum lycopersicum are mostly organized in gene clusters on chromosome 7 (6 genes) and chromosome 12 (2 genes) [PMID 23788733]. The first conversion of cholesterol to (22R)-hydroxycholesterol is part of a more complex reaction and has been shown to be possibly catalyzed by an cytochrome P450 dependent oxygenase named GAME7 (Glycoalkaloid metabolism = GAME) but detailed genetic and biochemical experiments are still outstanding. The following steps in the pathway towards solasodine have been elucidated by virus induced gene silencing (VIGS), transgenic plants and metabolic profiling as well as in vitro assays with purified recombinant enzymes [PMID 23788733, 23473422]. The reaction that generates tomatidine from solasodine has not yet been elucidated but the subsequent series of glycosylations adding the lycotetraose to tomatidine could be experimentally verified. The GAME1 encoded tomatidine 3-O-galactosyltransferase [PMID 23788733, 22180624] first adds α-D-galactopyranose which is followed by two glucosylations carried out by the GAME17 and GAME18 encoded tomatine galactoside glucosyltransferase and γ-tomatine glucosyltransferase, respectively [PMID 23788733]. The last step in the pathway that generates the final product α-tomatine is catalyzed by the GAME2 encoded β1-tomatine xylosyltransferase [PMID 23788733]. The glycosylation of solasodine is carried out by glycosyltransferases from a variety of plant species. Bioinformatics and genetic analyses allowed to document specific domains in glycosyltransferases and sterol glycosyltransferases in particular which makes the identification of newly detected enzymes and their possible molecular function significantly more efficient [PMID 10521532, 12538870]. Solasodine (see solasodine biosynthesis) is glycosylated in various species of the Solaneceae family. A solasodine 3-O-glucosyltransferase has been observed in protein extracts from leaves of eggplant (Solanum melongena) seedlings. In addition, the solasodine 3-O-glycosyltransferase encoded by GT4A from Solanum aculeatissimum has been cloned, recombinant expressed and functionally characterized [PMID 15821879, 17204296]. The galactosylation of solasodine to form solasodine 3-O-β-D-galactoside has been observed in Solanum lycopersicum where the GAME1 codes for a tomatidine 3-O-galactosyltransferase but shows comparable activities towards solasodine. Moreover, the glycosyltransferase of Solanum tuberosum (SGT1) was much more active with UDP-α-D-galactose than with UDP-α-D-glucose hence acting as galactosyltransferase rather than glucosyltransferase [PMID 17204296].
